probable peptidase (PA2973)

Organism: Pseudomonas aeruginosa PAO1
Location: Outer Membrane Vesicle
General function: proteolysis, signal peptide processing
Specific function: peptidase activity, serine-type peptidase activity

Gene Ontology:
Component: plasma membrane
Function: peptidase activity; serine-type peptidase activity
Process: proteolysis; signal peptide processing